Reaction: Periplasmic O antigen group O:35 polysaccharide with a long chain length (25 repeat units) (MNXM1092322) + 24 undecaprenyl diphosphate (MNXM1364680) = 25 Periplasmic O antigen group O:35 repeat unit on undecaprenyl diphosphate carrier (MNXM1094370)
Not balanced or not checked.
Compounds:
- Periplasmic O antigen group O:35 polysaccharide with a long chain length (25 repeat units) (MNXM1092322; biggM:OA35__L)
- undecaprenyl diphosphate (MNXM1364680; chebi:53042), C55H92O7P2, charge 0, SMILES CC(C)=CCCC(C)=CCCC(C)=CCCC(C)=CCCC(C)=CCCC(C)=CCCC(C)=CCCC(C)=CCCC(C)=CCCC(C)=CCCC(C)=CCOP(=O)(O)OP(=O)(O)O
- Periplasmic O antigen group O:35 repeat unit on undecaprenyl diphosphate carrier (MNXM1094370; biggM:udcdpglcnac_a1_3_gal_a1_4_glc_a1_3col_a1_6col)

The same reaction in each source database:
- BiGG: 24 Undecaprenyl diphosphate + Periplasmic O antigen group O:35 polysaccharide with a long chain length (25 repeat units) = 25 Periplasmic O antigen group O:35 repeat unit on undecaprenyl diphosphate carrier

Names: O-antigen group O:35 polymerase yielding a long O antigen chain length (25 repeat units)

Source identifiers: BiGG OA35PL
MetaNetX MNXR159908
